LR B-081
organism not stated, Comparative Toxicogenomics Database, MeSH C094835

Effects on cell and tissue processes:
- Losartan promotes the reaction [LR B-081 inhibits the reaction [AGT protein results in increased regulation of blood pressure]], in Cardiovascular System (PMID 7620700)
- LR B-081 inhibits the reaction [AGT protein results in increased regulation of blood pressure], in Cardiovascular System (PMID 7620700)
- LR B-081 inhibits the reaction [AGT protein results in increased vasoconstriction], in Aorta (PMID 7620700)
- LR B-081 inhibits the reaction [AGT protein results in increased vasoconstriction], in Kidney, Blood Vessels (PMID 7620700)
- LR B-081 inhibits the reaction [EDN1 protein results in increased vasoconstriction], in Aorta (PMID 7620700)
